Biosynthetic pathway of plasmalogens and diacyl phospholipids
Change in Brain Plasmalogen Composition by Exposure to Prenatal Undernutrition Leads to Behavioral Impairment of Rats. Kodai Hino, et al. J Neurosci. 2019 Sep 25;39(39):7689-7702. PMC6764206, F4

Biosynthetic pathway of plasmalogens and diacyl phospholipids. The enzymes related to phospholipid synthesis, with intermediates, are shown. The genes indicated by underlined bold italic characters were activated. Abbreviations of the genes are noted as follows: Hk, Hexokinase; GPI, glucose-6-phosphate isomerase; Pfk, phosphofructokinase; gructose-bisphosphate aldolase; Gpd, glycerol-3-phosphate dehydrogenase; Far, fatty acyl-CoA reductase; Gk, glycerol kinase; Gnpat, glyceronephosphate O-acyltransferase; Agps, alkylglycerone phosphate synthase; ADHAPAR, alkyl/acyl-glycerophosphate acyltransferase; Plpp, phosphatidic acid phosphatase; Cept, choline/ethanolamine phosphotransferase; Ept, ethanolamine phosphotransferase; Chpt, choline phosphotransferase; Gpat, glycerol-3-phosphate acyltransferase; Lpcat, LysoPA-acyltransferase; Chk, choline kinase; Etnk, ethanolamine kinase; Pemt, phosphoethanolamine N-methyltransferase; Pcyt, phosphate cytidyltransferase; Pisd, phosphatidylserine decarboxylase; Ptdss, phosphatidylserine synthase; CDS, CDP-diacylglycerol synthase; Sgms, sphingomyelin synthase; Smpd, sphingomyelin phosphodiesterase; Pis, phosphatidylinositol synthase; Pgps, phosphatidylglycerophosphate synthase; Cls, cardiolipin synthase; CL, cardiolipin; GPA, glycerophosphatidic acid; LBPA, Lysobisphosphatidic acid; PG, phosphatidylglycerol; SM, sphingomyelin.

Text mining of the figure suggests these Homo sapiens genes: HK1, GPI, CDS2, PGP, PCYT2, CEPT1, C1S, PEMT, PC, PISD, SMPD3
